Reaction: H2O + 2',3'-Cyclic CMP <-> Cytidine 3'-phosphate (SABIO-RK)

Balaenoptera physalus: pancreatic ribonuclease (EC 4.6.1.18). Source: A comparative study of several pancreatic ribonucleases: cleavage of dinucleoside phosphates and nucleoside cyclic phosphates (PMID 5724562).
  - 2',3'-Cyclic CMP + H2O => Cytidine 3'-phosphate; tissue pancreas; rate law Michaelis-Menten; pH 7; Km(2',3'-Cyclic CMP) 0.00037 M, concentration(2',3'-Cyclic CMP) 0.0003 to 0.0012 M, Vmax 3.25 mol/s
  - 2',3'-Cyclic CMP + H2O => Cytidine 3'-phosphate; tissue pancreas; rate law Michaelis-Menten; pH 7; Km(2',3'-Cyclic CMP) 0.00049 M, concentration(2',3'-Cyclic CMP) 0.0003 to 0.0012 M, Vmax 3.25 mol/s
Bos taurus: pancreatic ribonuclease (EC 4.6.1.18), SRN (P00669), RNASE1 (P61823). Source: Minimization of cavity size ensures protein stability and folding: structures of Phe46-replaced bovine pancreatic RNase A (PMID 12962489).
  - H2O + 2',3'-Cyclic CMP => Cytidine 3'-phosphate; recombinant; pH 5.5, 25 °C; kcat/Km(2',3'-Cyclic CMP) 6870 ± 120 M^-1 s^-1, concentration(2',3'-Cyclic CMP) 0.0001 to 0.002 M, kcat 3.49 s^-1, concentration(unknown compound) 0.02 mg/ml, Km(2',3'-Cyclic CMP) 0.00051 ± 1e-05 M
  - H2O + 2',3'-Cyclic CMP => Cytidine 3'-phosphate; concentration(Enzyme) 0.02 mg/ml, concentration(2',3'-Cyclic CMP) 0.0001 to 0.002 M, Km(2',3'-Cyclic CMP) 0.00064 ± 8e-05 M, kcat/Km(2',3'-Cyclic CMP) 2550 ± 160 M^-1 s^-1, kcat 1.61 ± 0.1 s^-1
Bos taurus: pancreatic ribonuclease (EC 4.6.1.18), RNASE1 (P61823). Source: A comparative study of several pancreatic ribonucleases: cleavage of dinucleoside phosphates and nucleoside cyclic phosphates (PMID 5724562).
  - H2O + 2',3'-Cyclic CMP => Cytidine 3'-phosphate; tissue pancreas; rate law Michaelis-Menten; pH 7; Km(2',3'-Cyclic CMP) 0.00028 M, concentration(2',3'-Cyclic CMP) 0.0003 to 0.0012 M, Vmax 2.417 mol/s
Bos taurus: pancreatic ribonuclease (EC 4.6.1.18), RNASE1 (P61823), SRN (P00669). Source: Minimization of cavity size ensures protein stability and folding: structures of Phe46-replaced bovine pancreatic RNase A (PMID 12962489).
  - H2O + 2',3'-Cyclic CMP => Cytidine 3'-phosphate; kcat 2.59 ± 0.12 s^-1, concentration(Enzyme) 0.02 mg/ml, kcat/Km(2',3'-Cyclic CMP) 6200 ± 390 M^-1 s^-1, Km(2',3'-Cyclic CMP) 0.00042 ± 5e-05 M, concentration(2',3'-Cyclic CMP) 0.0001 to 0.002 M
  - H2O + 2',3'-Cyclic CMP => Cytidine 3'-phosphate; concentration(Enzyme) 0.02 mg/ml, kcat/Km(2',3'-Cyclic CMP) 2590 ± 110 M^-1 s^-1, Km(2',3'-Cyclic CMP) 0.00041 ± 2e-05 M, concentration(2',3'-Cyclic CMP) 0.0001 to 0.002 M, kcat 1.07 ± 0.04 s^-1
Equus caballus: pancreatic ribonuclease (EC 4.6.1.18), RNASE1 (P00674). Source: A comparative study of several pancreatic ribonucleases: cleavage of dinucleoside phosphates and nucleoside cyclic phosphates (PMID 5724562).
  - 2',3'-Cyclic CMP + H2O => Cytidine 3'-phosphate; tissue pancreas; rate law Michaelis-Menten; pH 7; Vmax 1.3 mol/s, concentration(2',3'-Cyclic CMP) 0.0003 to 0.0012 M, Km(2',3'-Cyclic CMP) 0.00024 M
  - 2',3'-Cyclic CMP + H2O => Cytidine 3'-phosphate; tissue pancreas; rate law Michaelis-Menten; pH 7; Km(2',3'-Cyclic CMP) 0.00049 M, concentration(2',3'-Cyclic CMP) 0.0003 to 0.0012 M, Vmax 1.783 mol/s
Sus scrofa: pancreatic ribonuclease (EC 4.6.1.18), RNASE1 (P00671). Source: A comparative study of several pancreatic ribonucleases: cleavage of dinucleoside phosphates and nucleoside cyclic phosphates (PMID 5724562).
  - 2',3'-Cyclic CMP + H2O => Cytidine 3'-phosphate; tissue pancreas; rate law Michaelis-Menten; pH 7; concentration(2',3'-Cyclic CMP) 0.0003 to 0.0012 M, Km(2',3'-Cyclic CMP) 0.0002 M, Vmax 1.6 mol/s